Bag2: innate immunity interactions
Curated in InnateDB. Organism: Mus musculus.

- Eed physically associates with Bag2 (physical association). coimmunoprecipitation, stem cell, embryo, PMID 24457600